OptFlux repository model iFF708: Transport, extracellular
Organism: an organism that the file does not name
282 reactions.

1. General amino acid permease AGP1
   L-serine [extracellular] + H(+) [extracellular] ⇌ L-serine [cytosol]

2. Dicarboxylic amino acid permease
   L-serine [extracellular] + H(+) [extracellular] ⇌ L-serine [cytosol]

3. General amino acid permease AGP3
   L-serine [extracellular] + H(+) [extracellular] ⇌ L-serine [cytosol]

4. High-affinity glutamine permease
   L-serine [extracellular] + H(+) [extracellular] ⇌ L-serine [cytosol]

5. General amino-acid permease GAP1
   L-serine [extracellular] + H(+) [extracellular] ⇌ L-serine [cytosol]

6. General amino acid permease AGP1
   L-threonine [extracellular] + H(+) [extracellular] ⇌ L-threonine [cytosol]

7. Valine/tyrosine/tryptophan amino-acid permease
   L-threonine [extracellular] + H(+) [extracellular] ⇌ L-threonine [cytosol]

8. High-affinity glutamine permease
   L-threonine [extracellular] + H(+) [extracellular] ⇌ L-threonine [cytosol]

9. General amino-acid permease GAP1
   L-threonine [extracellular] + H(+) [extracellular] ⇌ L-threonine [cytosol]

10. General amino acid permease AGP1
   L-tyrosine [extracellular] + H(+) [extracellular] ⇌ L-tyrosine [cytosol]

11. Valine/tyrosine/tryptophan amino-acid permease
   L-tyrosine [extracellular] + H(+) [extracellular] ⇌ L-tyrosine [cytosol]

12. Valine amino-acid permease
   L-tyrosine [extracellular] + H(+) [extracellular] ⇌ L-tyrosine [cytosol]

13. Valine/tyrosine/tryptophan amino-acid permease
   L-tyrosine [extracellular] + H(+) [extracellular] ⇌ L-tyrosine [cytosol]

14. General amino-acid permease GAP1
   L-tyrosine [extracellular] + H(+) [extracellular] ⇌ L-tyrosine [cytosol]

15. Leu/Val/Ile amino-acid permease
   L-tyrosine [extracellular] + H(+) [extracellular] ⇌ L-tyrosine [cytosol]

16. Tryptophan permease
   L-tyrosine [extracellular] + H(+) [extracellular] ⇌ L-tyrosine [cytosol]

17. General amino acid permease AGP1
   L-valine [extracellular] + H(+) [extracellular] ⇌ L-valine [cytosol]

18. Valine amino-acid permease
   L-valine [extracellular] + H(+) [extracellular] ⇌ L-valine [cytosol]

19. Valine/tyrosine/tryptophan amino-acid permease
   L-valine [extracellular] + H(+) [extracellular] ⇌ L-valine [cytosol]

20. General amino-acid permease GAP1
   L-valine [extracellular] + H(+) [extracellular] ⇌ L-valine [cytosol]

21. Leu/Val/Ile amino-acid permease
   L-valine [extracellular] + H(+) [extracellular] ⇌ L-valine [cytosol]

22. Purine-cytosine permease FCY2
   adenine [extracellular] + H(+) [extracellular] → adenine [cytosol]

23. Purine-cytosine permease FCY2
   guanine [extracellular] + H(+) [extracellular] ⇌ guanine [cytosol]

24. Vitamin B6 transporter TPN1
   guanine [extracellular] + H(+) [extracellular] ⇌ guanine [cytosol]

25. Purine-cytosine permease FCY22
   guanine [extracellular] + H(+) [extracellular] ⇌ guanine [cytosol]

26. Purine-cytosine permease FCY21
   guanine [extracellular] + H(+) [extracellular] ⇌ guanine [cytosol]

27. Purine-cytosine permease FCY2
   cytosine [extracellular] + H(+) [extracellular] → cytosine [cytosol]

28. Galactose transporter
   D-galactose [extracellular] → D-galactose [cytosol]

29. Histidine permease
   L-histidine [extracellular] + H(+) [extracellular] ⇌ L-histidine [cytosol]

30. Valine/tyrosine/tryptophan amino-acid permease
   L-histidine [extracellular] + H(+) [extracellular] ⇌ L-histidine [cytosol]

31. General amino-acid permease GAP1
   L-histidine [extracellular] + H(+) [extracellular] ⇌ L-histidine [cytosol]

32. General amino acid permease AGP1
   L-histidine [extracellular] + H(+) [extracellular] ⇌ L-histidine [cytosol]

33. Basic amino-acid permease
   L-arginine [extracellular] + H(+) [extracellular] ⇌ L-arginine [cytosol]

34. General amino-acid permease GAP1
   L-arginine [extracellular] + H(+) [extracellular] ⇌ L-arginine [cytosol]

35. Arginine permease
   L-arginine [extracellular] + H(+) [extracellular] ⇌ L-arginine [cytosol]

36. Transport of deoxyuridine, extracellular
   deoxyuridine [extracellular] + H(+) [extracellular] → deoxyuridine [cytosol]

37. Carboxylic acid transporter protein homolog
   pyruvate [extracellular] + H(+) [extracellular] → pyruvate [cytosol]

38. Carboxylic acid transporter protein homolog
   (R)-lactate [extracellular] + H(+) [extracellular] ⇌ (R)-lactate [cytosol]

39. Probable glucose transporter HXT5
   alpha-D-glucose [extracellular] → alpha-D-glucose [cytosol]

40. Probable glucose transporter HXT5
   D-fructose [extracellular] → D-fructose [cytosol]

41. Probable glucose transporter HXT5
   alpha-D-mannose [extracellular] → alpha-D-mannose [cytosol]

42. High-affinity hexose transporter HXT6
   alpha-D-glucose [extracellular] → alpha-D-glucose [cytosol]

43. High-affinity hexose transporter HXT6
   D-fructose [extracellular] → D-fructose [cytosol]

44. High-affinity hexose transporter HXT6
   alpha-D-mannose [extracellular] → alpha-D-mannose [cytosol]

45. High-affinity potassium transport protein
   potassium [extracellular] + H(+) [extracellular] ⇌ potassium [cytosol]

46. Uracil permease
   uracil [extracellular] + H(+) [extracellular] → uracil [cytosol]

47. Valine/tyrosine/tryptophan amino-acid permease
   L-tryptophan [extracellular] + H(+) [extracellular] ⇌ L-tryptophan [cytosol]

48. Valine amino-acid permease
   L-tryptophan [extracellular] + H(+) [extracellular] ⇌ L-tryptophan [cytosol]

49. Valine/tyrosine/tryptophan amino-acid permease
   L-tryptophan [extracellular] + H(+) [extracellular] ⇌ L-tryptophan [cytosol]

50. General amino-acid permease GAP1
   L-tryptophan [extracellular] + H(+) [extracellular] ⇌ L-tryptophan [cytosol]

51. Leu/Val/Ile amino-acid permease
   L-tryptophan [extracellular] + H(+) [extracellular] ⇌ L-tryptophan [cytosol]

52. Tryptophan permease
   L-tryptophan [extracellular] + H(+) [extracellular] ⇌ L-tryptophan [cytosol]

53. Lysine-specific permease
   L-lysine [extracellular] + H(+) [extracellular] ⇌ L-lysine [cytosol]

54. General amino-acid permease GAP1
   L-lysine [extracellular] + H(+) [extracellular] ⇌ L-lysine [cytosol]

55. Hexose transporter HXT13
   alpha-D-glucose [extracellular] → alpha-D-glucose [cytosol]

56. Hexose transporter HXT13
   alpha-D-mannose [extracellular] → alpha-D-mannose [cytosol]

57. Hexose transporter HXT13
   D-fructose [extracellular] → D-fructose [cytosol]

58. Putative thiamine transporter YOR192C
   thiamin [extracellular] + H(+) [extracellular] → thiamin [cytosol]

59. Maltose permease MAL31
   malate [extracellular] + H(+) [extracellular] ⇌ malate [cytosol]

60. a-ketoglutarate/malate translocator, extracellular
   malate [extracellular] + 2-oxoglutarate [cytosol] ⇌ 2-oxoglutarate [extracellular] + malate [cytosol]

61. Transport of a-ketoglutarate, extracellular
   2-oxoglutarate [extracellular] + H(+) [extracellular] ⇌ 2-oxoglutarate [cytosol]

62. Putative thiamine transporter YOR071C
   thiamin [extracellular] + H(+) [extracellular] → thiamin [cytosol]

63. Valine amino-acid permease
   L-cysteine [extracellular] + H(+) [extracellular] ⇌ L-cysteine [cytosol]

64. Valine/tyrosine/tryptophan amino-acid permease
   L-cysteine [extracellular] + H(+) [extracellular] ⇌ L-cysteine [cytosol]

65. General amino-acid permease GAP1
   L-cysteine [extracellular] + H(+) [extracellular] ⇌ L-cysteine [cytosol]

66. High-affinity glutamine permease
   L-cysteine [extracellular] + H(+) [extracellular] ⇌ L-cysteine [cytosol]

67. Leu/Val/Ile amino-acid permease
   L-cysteine [extracellular] + H(+) [extracellular] ⇌ L-cysteine [cytosol]

68. Tryptophan permease
   L-cysteine [extracellular] + H(+) [extracellular] ⇌ L-cysteine [cytosol]

69. Valine amino-acid permease
   L-leucine [extracellular] + H(+) [extracellular] ⇌ L-leucine [cytosol]

70. Valine/tyrosine/tryptophan amino-acid permease
   L-leucine [extracellular] + H(+) [extracellular] ⇌ L-leucine [cytosol]

71. Valine/tyrosine/tryptophan amino-acid permease
   L-leucine [extracellular] + H(+) [extracellular] ⇌ L-leucine [cytosol]

72. High-affinity glutamine permease
   L-leucine [extracellular] + H(+) [extracellular] ⇌ L-leucine [cytosol]

73. General amino acid permease AGP1
   L-leucine [extracellular] + H(+) [extracellular] ⇌ L-leucine [cytosol]

74. General amino-acid permease GAP1
   L-leucine [extracellular] + H(+) [extracellular] ⇌ L-leucine [cytosol]

75. Leu/Val/Ile amino-acid permease
   L-leucine [extracellular] + H(+) [extracellular] ⇌ L-leucine [cytosol]

76. Valine amino-acid permease
   L-isoleucine [extracellular] + H(+) [extracellular] ⇌ L-isoleucine [cytosol]

77. Valine/tyrosine/tryptophan amino-acid permease
   L-isoleucine [extracellular] + H(+) [extracellular] ⇌ L-isoleucine [cytosol]

78. Valine/tyrosine/tryptophan amino-acid permease
   L-isoleucine [extracellular] + H(+) [extracellular] ⇌ L-isoleucine [cytosol]

79. General amino acid permease AGP1
   L-isoleucine [extracellular] + H(+) [extracellular] ⇌ L-isoleucine [cytosol]

80. General amino-acid permease GAP1
   L-isoleucine [extracellular] + H(+) [extracellular] ⇌ L-isoleucine [cytosol]

81. Leu/Val/Ile amino-acid permease
   L-isoleucine [extracellular] + H(+) [extracellular] ⇌ L-isoleucine [cytosol]

82. Valine amino-acid permease
   L-phenylalanine [extracellular] + H(+) [extracellular] ⇌ L-phenylalanine [cytosol]

83. General amino acid permease AGP1
   L-phenylalanine [extracellular] + H(+) [extracellular] ⇌ L-phenylalanine [cytosol]

84. General amino-acid permease GAP1
   L-phenylalanine [extracellular] + H(+) [extracellular] ⇌ L-phenylalanine [cytosol]

85. Leu/Val/Ile amino-acid permease
   L-phenylalanine [extracellular] + H(+) [extracellular] ⇌ L-phenylalanine [cytosol]

86. Tryptophan permease
   L-phenylalanine [extracellular] + H(+) [extracellular] ⇌ L-phenylalanine [cytosol]

87. Valine amino-acid permease
   L-methionine [extracellular] + H(+) [extracellular] ⇌ L-methionine [cytosol]

88. High-affinity glutamine permease
   L-methionine [extracellular] + H(+) [extracellular] ⇌ L-methionine [cytosol]

89. General amino acid permease AGP1
   L-methionine [extracellular] + H(+) [extracellular] ⇌ L-methionine [cytosol]

90. Low-affinity methionine permease
   L-methionine [extracellular] + H(+) [extracellular] ⇌ L-methionine [cytosol]

91. High-affinity methionine permease
   L-methionine [extracellular] + H(+) [extracellular] ⇌ L-methionine [cytosol]

92. General amino-acid permease GAP1
   L-methionine [extracellular] + H(+) [extracellular] ⇌ L-methionine [cytosol]

93. Leu/Val/Ile amino-acid permease
   L-methionine [extracellular] + H(+) [extracellular] ⇌ L-methionine [cytosol]

94. Na(+)/H(+) antiporter
   sodium [extracellular] ⇌ sodium [cytosol] + H(+) [extracellular]

95. Transport of nucleosides and deoxynucleoside, extracellular
   deoxyguanosine [extracellular] + H(+) [extracellular] → deoxyguanosine [cytosol]

96. Myo-inositol transporter 2
   myo-inositol [extracellular] + H(+) [extracellular] → myo-inositol [cytosol]

97. Transport of D-xylose, extracellular
   D-xylose [extracellular] ⇌ D-xylose [cytosol]

98. Myo-inositol transporter 1
   myo-inositol [extracellular] + H(+) [extracellular] → myo-inositol [cytosol]

99. Transport of nucleosides and deoxynucleoside, extracellular
   deoxyadenosine [extracellular] + H(+) [extracellular] → deoxyadenosine [cytosol]

100. Glycerol uptake/efflux facilitator protein
   glycerol [extracellular] ⇌ glycerol [cytosol]

101. Transport of fatty acids, extracellular
   palmitic acid [extracellular] → palmitic acid [cytosol]

102. Transport of riboflavin, extracellular
   riboflavin [extracellular] + H(+) [extracellular] → riboflavin [cytosol]

103. Pantothenate transporter FEN2
   (R)-pantothenate [extracellular] + H(+) [extracellular] ⇌ (R)-pantothenate [cytosol]

104. Transport of nucleosides and deoxynucleoside, extracellular
   thymidine [extracellular] + H(+) [extracellular] → thymidine [cytosol]

105. Transport of fatty acids, extracellular
   myristic acid [extracellular] → myristic acid [cytosol]

106. Transport of carbon dioxide, extracellular
   CO2 [extracellular] ⇌ CO2 [cytosol]

107. Transport of nucleosides and deoxynucleoside, extracellular
   deoxyinosine [extracellular] + H(+) [extracellular] → deoxyinosine [cytosol]

108. Transport of dicarboxylates, extracellular
   fumarate [extracellular] + H(+) [extracellular] ⇌ fumarate [cytosol]

109. Transport of nicotinamide mononucleotide, extracellular
   nicotinamide mononucleotide [extracellular] + H(+) [extracellular] → NMN [cytosol]

110. Transport of nucleosides and deoxynucleoside, extracellular
   H(+) [extracellular] + cytidine [extracellular] → cytidine [cytosol]

111. Hexose transporter HXT11
   D-fructose [extracellular] → D-fructose [cytosol]

112. Hexose transporter HXT11
   alpha-D-mannose [extracellular] → alpha-D-mannose [cytosol]

113. High-affinity glucose transporter HXT2
   alpha-D-mannose [extracellular] → alpha-D-mannose [cytosol]

114. Hexose transporter HXT11
   alpha-D-glucose [extracellular] → alpha-D-glucose [cytosol]

115. High-affinity glucose transporter HXT2
   D-fructose [extracellular] → D-fructose [cytosol]

116. Hexose transporter HXT11
   D-galactose [extracellular] → D-galactose [cytosol]

117. High-affinity glucose transporter HXT2
   alpha-D-glucose [extracellular] → alpha-D-glucose [cytosol]

118. Hexose transporter HXT11
   alpha-D-glucose [extracellular] → alpha-D-glucose [cytosol]

119. Transport of citrate, extracellular
   citrate [extracellular] + H(+) [extracellular] ⇌ citrate [cytosol]

120. Transport of adenosine, extracellular
   adenosine [extracellular] + H(+) [extracellular] → adenosine [cytosol]

121. Transport of nucleosides and deoxynucleoside, extracellular
   inosine [extracellular] + H(+) [extracellular] → inosine [cytosol]

122. Transport of putrescine, extracellular
   putrescine [extracellular] + H(+) [extracellular] → putrescine [cytosol]

123. Hexose transporter HXT15
   alpha-D-mannose [extracellular] → alpha-D-mannose [cytosol]

124. Hexose transporter HXT14
   D-galactose [extracellular] → D-galactose [cytosol]

125. Hexose transporter HXT15
   D-fructose [extracellular] → D-fructose [cytosol]

126. Hexose transporter HXT15
   alpha-D-glucose [extracellular] → alpha-D-glucose [cytosol]

127. Transport of nucleosides and deoxynucleoside, extracellular
   adenosine [extracellular] + H(+) [extracellular] → adenosine [cytosol]

128. S-adenosylmethionine permease SAM3
   S-adenosyl-L-methionine [extracellular] + H(+) [extracellular] → S-adenosyl-L-methionine [cytosol]

129. Transport of succinate, extracellular
   succinate [extracellular] + H(+) [extracellular] ⇌ succinate [cytosol]

130. Sugar transporter STL1
   L-glutamate [extracellular] ⇌ L-glutamate [cytosol]

131. Sugar transporter STL1
   L-glutamate [extracellular] ⇌ L-glutamate [cytosol]

132. General amino-acid permease GAP1
   L-glutamate [extracellular] ⇌ L-glutamate [cytosol]

133. Dicarboxylic amino acid permease
   L-glutamate [extracellular] ⇌ L-glutamate [cytosol]

134. General amino acid permease AGP3
   L-glutamate [extracellular] ⇌ L-glutamate [cytosol]

135. General amino acid permease AGP1
   L-glutamate [extracellular] ⇌ L-glutamate [cytosol]

136. Sugar transporter STL1
   D-galactose [extracellular] → D-galactose [cytosol]

137. Sugar transporter STL1
   alpha-D-glucose [extracellular] → alpha-D-glucose [cytosol]

138. Transport of spermidine, extracellular
   spermidine [extracellular] + H(+) [extracellular] → spermidine [cytosol]

139. Transport of nucleosides and deoxynucleoside, extracellular
   guanosine [extracellular] + H(+) [extracellular] → guanosine [cytosol]

140. Transport of ethanol, extracellular
   ethanol [extracellular] ⇌ ethanol [cytosol]

141. Transport of formate, extracellular
   formate [extracellular] ⇌ formate [cytosol]

142. High-affinity hexose transporter HXT6
   alpha-D-glucose [extracellular] → alpha-D-glucose [cytosol]

143. High-affinity hexose transporter HXT6
   D-fructose [extracellular] → D-fructose [cytosol]

144. High-affinity hexose transporter HXT6
   alpha-D-mannose [extracellular] → alpha-D-mannose [cytosol]

145. Hexose transporter HXT9
   D-galactose [extracellular] → D-galactose [cytosol]

146. Hexose transporter HXT9
   alpha-D-glucose [extracellular] → alpha-D-glucose [cytosol]

147. Hexose transporter HXT9
   alpha-D-mannose [extracellular] → alpha-D-mannose [cytosol]

148. Hexose transporter HXT9
   D-fructose [extracellular] → D-fructose [cytosol]

149. Transport of 7,8-diaminononanoate, extracellular
   7,8-diaminononanoate [extracellular] + H(+) [extracellular] ⇌ 7,8-diaminononanoate [cytosol]

150. Transport of inosine, extracellular
   inosine [extracellular] + H(+) [extracellular] → inosine [cytosol]

151. Transport of xanthine, extracellular
   xanthine [extracellular] ⇌ xanthine [cytosol]

152. Transport of xanthosine, extracellular
   xanthosine [extracellular] + H(+) [extracellular] → xanthosine [cytosol]

153. Transport of 8-amino-7-oxononanoate, extracellular
   8-amino-7-oxononanoate [extracellular] + H(+) [extracellular] ⇌ 8-amino-7-oxononanoate [cytosol]

154. Transport of hypoxanthine, extracellular
   hypoxanthine [extracellular] + H(+) [extracellular] ⇌ hypoxanthine [cytosol]

155. Plasma membrane ATPase proteolipid 2
   ATP [cytosol] → ADP [cytosol] + phosphate [cytosol] + H(+) [extracellular]

156. Plasma membrane ATPase proteolipid 1
   ATP [cytosol] → ADP [cytosol] + phosphate [cytosol] + H(+) [extracellular]

157. Transport of guanosine, extracellular
   guanosine [extracellular] + H(+) [extracellular] → guanosine [cytosol]

158. GABA-specific permease
   gamma-aminobutyrate [extracellular] + H(+) [extracellular] → gamma-aminobutyrate [cytosol]

159. GABA-specific permease
   5-aminolevulinate [extracellular] + H(+) [extracellular] → 5-aminolevulinate [cytosol]

160. Transport of D-glucosamine 6-phosphate, extracellular
   D-glucosamine 6-phosphate [extracellular] ⇌ D-glucosamine 6-phosphate [cytosol]

161. 7-keto 8-aminopelargonic acid transporter
   biotin [extracellular] + H(+) [extracellular] → biotin [cytosol]

162. H(+)/biotin symporter
   biotin [extracellular] + H(+) [extracellular] ⇌ biotin [cytosol]

163. Transport of nucleosides and deoxynucleoside, extracellular
   deoxyuridine [extracellular] + H(+) [extracellular] → deoxyuridine [cytosol]

164. Vitamin B6 transporter TPN1
   cytosine [extracellular] + H(+) [extracellular] → cytosine [cytosol]

165. Vitamin B6 transporter TPN1
   adenine [extracellular] + H(+) [extracellular] → adenine [cytosol]

166. Transport of thymine, extracellular
   thymine [extracellular] ⇌ thymine [cytosol] + H(+) [extracellular]

167. Transport of cytidine, extracellular
   H(+) [extracellular] + cytidine [extracellular] → cytidine [cytosol]

168. General amino-acid permease GAP1
   L-glutamine [extracellular] + H(+) [extracellular] ⇌ L-glutamine [cytosol]

169. Dicarboxylic amino acid permease
   L-glutamine [extracellular] + H(+) [extracellular] ⇌ L-glutamine [cytosol]

170. High-affinity glutamine permease
   L-glutamine [extracellular] + H(+) [extracellular] ⇌ L-glutamine [cytosol]

171. General amino acid permease AGP1
   L-glutamine [extracellular] + H(+) [extracellular] ⇌ L-glutamine [cytosol]

172. General amino-acid permease GAP1
   glycine [extracellular] + H(+) [extracellular] ⇌ glycine [cytosol]

173. Dicarboxylic amino acid permease
   glycine [extracellular] + H(+) [extracellular] ⇌ glycine [cytosol]

174. Proline-specific permease
   glycine [extracellular] + H(+) [extracellular] ⇌ glycine [cytosol]

175. Tryptophan permease
   glycine [extracellular] + H(+) [extracellular] ⇌ glycine [cytosol]

176. Transport of oxygen, extracellular
   oxygen [extracellular] ⇌ oxygen [cytosol]

177. Transport of pimelic acid, extracellular
   pimelic acid [extracellular] → pimelic acid [cytosol]

178. Hexose transporter HXT17
   alpha-D-glucose [extracellular] → alpha-D-glucose [cytosol]

179. Transport of nucleosides and deoxynucleoside, extracellular
   deoxycytidine [extracellular] + H(+) [extracellular] → deoxycytidine [cytosol]

180. Transport of thymidine, extracellular
   thymidine [extracellular] + H(+) [extracellular] → thymidine [cytosol]

181. Transport of spermine, extracellular
   spermine [extracellular] → spermine [cytosol]

182. Hexose transporter HXT17
   alpha-D-mannose [extracellular] → alpha-D-mannose [cytosol]

183. Hexose transporter HXT17
   D-fructose [extracellular] → D-fructose [cytosol]

184. Transport of oxidized glutathione, extracellular
   oxidized glutathione [extracellular] → oxidized glutathione [cytosol]

185. Purine-cytosine permease FCY22
   adenine [extracellular] + H(+) [extracellular] → adenine [cytosol]

186. Purine-cytosine permease FCY22
   cytosine [extracellular] + H(+) [extracellular] → cytosine [cytosol]

187. General amino-acid permease GAP1
   L-alanine [extracellular] + H(+) [extracellular] ⇌ L-alanine [cytosol]

188. Dicarboxylic amino acid permease
   L-alanine [extracellular] + H(+) [extracellular] ⇌ L-alanine [cytosol]

189. General amino acid permease AGP1
   L-alanine [extracellular] + H(+) [extracellular] ⇌ L-alanine [cytosol]

190. Proline-specific permease
   L-alanine [extracellular] + H(+) [extracellular] ⇌ L-alanine [cytosol]

191. Tryptophan permease
   L-alanine [extracellular] + H(+) [extracellular] ⇌ L-alanine [cytosol]

192. General amino-acid permease GAP1
   L-asparagine [extracellular] + H(+) [extracellular] ⇌ L-asparagine [cytosol]

193. Dicarboxylic amino acid permease
   L-asparagine [extracellular] + H(+) [extracellular] ⇌ L-asparagine [cytosol]

194. High-affinity glutamine permease
   L-asparagine [extracellular] + H(+) [extracellular] ⇌ L-asparagine [cytosol]

195. General amino acid permease AGP1
   L-asparagine [extracellular] + H(+) [extracellular] ⇌ L-asparagine [cytosol]

196. General amino-acid permease GAP1
   L-aspartate [extracellular] + H(+) [extracellular] ⇌ L-aspartate [cytosol]

197. Dicarboxylic amino acid permease
   L-aspartate [extracellular] + H(+) [extracellular] ⇌ L-aspartate [cytosol]

198. General amino acid permease AGP3
   L-aspartate [extracellular] + H(+) [extracellular] ⇌ L-aspartate [cytosol]

199. Peptide transporter PTR2
   dipeptide [extracellular] + H(+) [extracellular] → dipeptide [cytosol]

200. Peptide transporter PTR2
   oligopeptide [extracellular] + H(+) [extracellular] → oligopeptide [cytosol]

201. Peptide transporter PTR2
   peptide [extracellular] + H(+) [extracellular] → peptide [cytosol]

202. Transport of fucose, extracellular
   beta-D-fucose [extracellular] + H(+) [extracellular] ⇌ beta-D-fucose [cytosol]

203. Allantoate permease
   allantoate [extracellular] → allantoate [cytosol]

204. Allantoin permease
   allantoin [extracellular] → allantoin [cytosol]

205. Urea active transporter
   urea [extracellular] + 2 H(+) [extracellular] ⇌ urea [cytosol]

206. Transport of sucrose, extracellular
   sucrose [extracellular] + H(+) [extracellular] → sucrose [cytosol]

207. Maltase permease
   maltose [extracellular] + H(+) [extracellular] → maltose [cytosol]

208. General amino acid permease AGP2
   carnitinium [extracellular] ⇌ carnitinium [cytosol]

209. Transport of a-methylglucoside, extracellular
   methylglucoside [extracellular] ⇌ methylglucoside [cytosol]

210. Thiamine transporter
   thiamin [extracellular] + H(+) [extracellular] → thiamin [cytosol]

211. acetate transport via proton symport
   acetate [extracellular] + H(+) [extracellular] ⇌ acetate [cytosol]

212. Transport of arabinose (low affinity), extracellular
   D-arabinose [extracellular] ⇌ D-arabinose [cytosol]

213. Transport of sorbose, extracellular
   sorbose [extracellular] ⇌ sorbose [cytosol]

214. Arginine permease
   L-ornithine [extracellular] + H(+) [extracellular] ⇌ L-ornithine [cytosol]

215. General amino-acid permease GAP1
   L-ornithine [extracellular] + H(+) [extracellular] ⇌ L-ornithine [cytosol]

216. S-methylmethionine permease 1
   S-methyl-L-methionine [extracellular] + H(+) [extracellular] → S-methyl-L-methionine [cytosol]

217. Ammonium transporter MEP1
   NH3 [extracellular] ⇌ NH3 [cytosol]

218. Ammonium transporter MEP2
   NH3 [extracellular] ⇌ NH3 [cytosol]

219. Ammonium transporter MEP3
   NH3 [extracellular] ⇌ NH3 [cytosol]

220. ATP-dependent permease AUS1
   ergosterol [extracellular] ⇌ ergosterol [cytosol]

221. ATP-dependent permease AUS1
   zymosterol [extracellular] ⇌ zymosterol [cytosol]

222. Plasma membrane ATPase 2
   ATP [cytosol] → ADP [cytosol] + phosphate [cytosol] + H(+) [extracellular]

223. Plasma membrane ATPase 1
   ATP [cytosol] → ADP [cytosol] + phosphate [cytosol] + H(+) [extracellular]

224. Low-affinity glucose transporter HXT4
   D-fructose [extracellular] → D-fructose [cytosol]

225. Low-affinity glucose transporter HXT4
   alpha-D-glucose [extracellular] → alpha-D-glucose [cytosol]

226. Low-affinity glucose transporter HXT4
   alpha-D-mannose [extracellular] → alpha-D-mannose [cytosol]

227. Low-affinity glucose transporter HXT4
   alpha-D-glucose [extracellular] → alpha-D-glucose [cytosol]

228. Proline-specific permease
   L-proline [extracellular] + H(+) [extracellular] ⇌ L-proline [cytosol]

229. General amino-acid permease GAP1
   L-proline [extracellular] + H(+) [extracellular] ⇌ L-proline [cytosol]

230. Proline-specific permease
   gamma-aminobutyrate [extracellular] + H(+) [extracellular] → gamma-aminobutyrate [cytosol]

231. Uncharacterized sulfate permease
   sulfate [extracellular] → sulfate [cytosol]

232. Transport of deoxycytidine, extracellular
   deoxycytidine [extracellular] + H(+) [extracellular] → deoxycytidine [cytosol]

233. Transport of deoxyuridine, extracellular
   deoxyuridine [extracellular] + H(+) [extracellular] → deoxyuridine [cytosol]

234. Transport of adenosine, extracellular
   adenosine [extracellular] + H(+) [extracellular] → adenosine [cytosol]

235. Transport of cytidine, extracellular
   H(+) [extracellular] + cytidine [extracellular] → cytidine [cytosol]

236. Transport of methane, extracellular
   methane [extracellular] ⇌ methane [cytosol]

237. Hexose transporter HXT10
   D-fructose [extracellular] → D-fructose [cytosol]

238. Hexose transporter HXT10
   alpha-D-mannose [extracellular] → alpha-D-mannose [cytosol]

239. Low-affinity glucose transporter HXT1
   alpha-D-mannose [extracellular] → alpha-D-mannose [cytosol]

240. Low-affinity glucose transporter HXT1
   D-fructose [extracellular] → D-fructose [cytosol]

241. Hexose transporter HXT10
   alpha-D-glucose [extracellular] → alpha-D-glucose [cytosol]

242. Hexose transporter HXT10
   D-galactose [extracellular] → D-galactose [cytosol]

243. Low-affinity glucose transporter HXT1
   alpha-D-glucose [extracellular] → alpha-D-glucose [cytosol]

244. High-affinity hexose transporter HXT6
   alpha-D-mannose [extracellular] → alpha-D-mannose [cytosol]

245. High-affinity hexose transporter HXT6
   D-fructose [extracellular] → D-fructose [cytosol]

246. High-affinity hexose transporter HXT6
   alpha-D-glucose [extracellular] → alpha-D-glucose [cytosol]

247. Transport of acetaldehyde, extracellular
   acetaldehyde [extracellular] ⇌ acetaldehyde [cytosol]

248. Transport of deoxyinosine, extracellular
   deoxyinosine [extracellular] + H(+) [extracellular] → deoxyinosine [cytosol]

249. Transport of glucitol, extracellular
   L-glucitol [extracellular] + H(+) [extracellular] → L-glucitol [cytosol]

250. Choline transport protein
   choline [extracellular] + H(+) [extracellular] → choline [cytosol]

251. Transport of dTTP, extracellular
   dTTP [extracellular] ⇌ dTTP [cytosol]

252. Sulfate permease 2
   sulfate [extracellular] → sulfate [cytosol]

253. Sulfate permease 1
   sulfate [extracellular] → sulfate [cytosol]

254. Transport of deoxyguanosine, extracellular
   deoxyguanosine [extracellular] + H(+) [extracellular] → deoxyguanosine [cytosol]

255. Transport of glucosamine, extracellular
   H(+) [extracellular] + glucosamine [extracellular] ⇌ glucosamine [cytosol]

256. Transport of adenosine 3',5'-bisphosphate, extracellular
   adenosine 3',5'-bisphosphate [extracellular] ⇌ adenosine 3',5'-bisphosphate [cytosol]

257. Transport of deoxyadenosine, extracellular
   deoxyadenosine [extracellular] + H(+) [extracellular] → deoxyadenosine [cytosol]

258. Galactose transporter
   alpha-D-glucose [extracellular] → alpha-D-glucose [cytosol]

259. Inorganic phosphate transporter
   phosphate [extracellular] + H(+) [extracellular] ⇌ phosphate [cytosol]

260. Transport of mannitol, extracellular
   D-mannitol [extracellular] + H(+) [extracellular] → D-mannitol [cytosol]

261. Transport of melibiose, extracellular
   melibiose [extracellular] + H(+) [extracellular] → melibiose [cytosol]

262. Transport of glyceraldehyde, extracellular
   glycolaldehyde [extracellular] ⇌ glycolaldehyde [cytosol]

263. Transport of N-acetylglucosamine, extracellular
   N-acetyl-D-glucosamine [extracellular] + H(+) [extracellular] → N-acetyl-D-glucosamine [cytosol]

264. Uridine permease
   uridine [extracellular] + H(+) [extracellular] → uridine [cytosol]

265. Uridine permease
   uridine [extracellular] + H(+) [extracellular] → uridine [cytosol]

266. ATP drain flux for constant maintanence requirements
   ATP → ADP + phosphate  (cytosol)

267. Uridine permease
   uridine [extracellular] + H(+) [extracellular] → uridine [cytosol]

268. Transport of rhamnose, extracellular
   D-rhamnose [extracellular] + H(+) [extracellular] → D-rhamnose [cytosol]

269. Transport of thymidine, extracellular
   thymidine [extracellular] + H(+) [extracellular] → thymidine [cytosol]

270. Hexose transporter HXT8
   D-fructose [extracellular] → D-fructose [cytosol]

271. Hexose transporter HXT8
   alpha-D-mannose [extracellular] → alpha-D-mannose [cytosol]

272. Hexose transporter HXT8
   alpha-D-glucose [extracellular] → alpha-D-glucose [cytosol]

273. Transport of ribose, extracellular
   D-ribose [extracellular] + H(+) [extracellular] → D-ribose [cytosol]

274. Transport of deoxyadenosine, extracellular
   deoxyadenosine [extracellular] + H(+) [extracellular] → deoxyadenosine [cytosol]

275. Transport of trehalose, extracellular
   alpha,alpha-trehalose [extracellular] + H(+) [extracellular] → alpha,alpha-trehalose [cytosol]

276. Transport of fatty acids, extracellular
   stearic acid [extracellular] → stearic acid [cytosol]

277. Transport of deoxycytidine, extracellular
   deoxycytidine [extracellular] + H(+) [extracellular] → deoxycytidine [cytosol]

278. Hexose transporter HXT16
   alpha-D-glucose [extracellular] → alpha-D-glucose [cytosol]

279. Hexose transporter HXT16
   D-fructose [extracellular] → D-fructose [cytosol]

280. Hexose transporter HXT16
   alpha-D-mannose [extracellular] → alpha-D-mannose [cytosol]

281. Purine-cytosine permease FCY21
   adenine [extracellular] + H(+) [extracellular] → adenine [cytosol]

282. Purine-cytosine permease FCY21
   cytosine [extracellular] + H(+) [extracellular] → cytosine [cytosol]